RHEA:18477: 2,3-dihydroxybenzoate 3,4-dioxygenase

Enzyme classification: EC 1.13.11.14, 2,3-dihydroxybenzoate 3,4-dioxygenase
Equation: 2,3-dihydroxybenzoate + O2 = 2-hydroxy-3-(3-oxoprop-1-enyl)but-2-enedioate + H(+)
Left side:
- 2,3-dihydroxybenzoate: CHEBI:36654; formula C7H5O4, charge -1; SMILES O=C([O-])c1cccc(O)c1O
- O2 [dioxygen]: CHEBI:15379; formula O2, charge 0; SMILES O=O
Right side:
- 2-hydroxy-3-(3-oxoprop-1-enyl)but-2-enedioate: CHEBI:58346; formula C7H4O6, charge -2; SMILES O=C/C=C/C(C(=O)[O-])=C(/O)C(=O)[O-]
- H(+) [hydron]: CHEBI:15378; formula H, charge 1; SMILES [H+]
Reaction SMILES (left to right): O=C([O-])C1=CC=CC(O)=C1O.O=O>>[H]C(=O)/C=C/C(C(=O)[O-])=C(/O)C(=O)[O-].[H+]
Status: approved, chemically balanced.
Gene Ontology function: GO:0045133 2,3-dihydroxybenzoate 3,4-dioxygenase activity
Cross-references: MetaCyc 1.13.11.14-RXN; KEGG R01507
Comment: Published in: Ribbons, D.W. Bacterial oxidation of 2,3-dihydroxybenzoic acid - a new oxygenase. Biochem. J. 99 (1966) P30-P31.

Enzymes curated in Swiss-Prot (1 proteins, 1 organisms):
- Pseudomonas reinekei: dhbA, 2,3-dihydroxybenzoate 3,4-dioxygenase (I6X9J4; physiological direction left-to-right; experimental; PMID:22609919)

Literature: PMID:22609919, PMID:5420036, PMID:5433589
